styrene oxide
Homo sapiens, Comparative Toxicogenomics Database, MeSH C013690

Styrene oxide affects the expression of mRNA:
- BAX, BCL2, CDKN1A, TP53 (PMID 11230554)
- TGFB2, TGFBR3 (PMID 16705669)

Styrene oxide results in increased expression of protein:
- BCL2L1, MYC (PMID 16705669)
- HMOX1 (PMID 15582351)

Styrene oxide binds to protein:
- ALB (PMID 10511253)
- HBB (PMID 11948819)

Styrene oxide results in increased activity of protein:
- CASP3 (PMID 11929631)
- HMOX1 (PMID 15582351)

Styrene oxide results in increased cleavage of protein:
- PARP1, SPTAN1 (PMID 11929631)

Styrene oxide affects the expression of protein:
- TGFB2, TGFBR3 (PMID 16705669)

Styrene oxide results in increased expression of mRNA:
- TNFRSF9 (PMID 22723965)

Interactions in context:
- styrene oxide promotes the reaction [styrene oxide binds to ALB protein] (PMID 10511253)
- Styrene promotes the reaction [styrene oxide binds to ALB protein] (PMID 10511253)
- CYP2E1 results in increased chemical synthesis of styrene oxide (PMID 22366341)
- CYP2E1 results in increased chemical synthesis of styrene oxide analog (PMID 22366341)
- EPHX1 protein affects the hydrolysis of styrene oxide (PMID 11076696)
- EPHX1 protein affects the metabolism of and results in decreased activity of styrene oxide (PMID 12694745)
- GSTM1 protein affects the metabolism of styrene oxide (PMID 11599931, 17689871)
- GSTM1 protein results in decreased susceptibility to styrene oxide (PMID 11424177, 14698568)
- GSTP1 exon polymorphism affects the susceptibility to styrene oxide (PMID 12694745)
- GSTT1 gene polymorphism results in increased susceptibility to styrene oxide (PMID 12016165)
- GSTT1 protein affects the susceptibility to styrene oxide (PMID 15468052)
- XRCC1 protein polymorphism affects the susceptibility to styrene oxide (PMID 15468052)
